Pathway: glycerophospholipid metabolism
Organism: Campylobacter jejuni subsp. doylei (strain ATCC BAA-1458 / RM4099 / 269.97)

Class: Membrane lipid metabolism

Member: Glycerol-3-phosphate dehydrogenase [NAD(P)+], gene gpsA (JJD26997_0533), UniProt A7H2I1, EC 1.1.1.94
  dihydroxyacetone phosphate + NADH + H(+) => sn-glycerol 3-phosphate + NAD(+) [RHEA:11092]
  dihydroxyacetone phosphate + NADPH + H(+) => sn-glycerol 3-phosphate + NADP(+) [RHEA:11096]
  Location: Cytoplasm
  Function: Catalyzes the reduction of the glycolytic intermediate dihydroxyacetone phosphate (DHAP) to sn-glycerol 3-phosphate (G3P), the key precursor for phospholipid synthesis.
  Evidence for the pathway: by sequence model
